Schematic representation influence of PCr against DCM on Bcl-2 family members and other mitochondrial apoptotic and metabolic proteins in cardiomyocytes under various pathological conditions
Phosphocreatine Improves Cardiac Dysfunction by Normalizing Mitochondrial Respiratory Function through JAK2/STAT3 Signaling Pathway In Vivo and In Vitro. Eskandar Qaed, et al. Oxid Med Cell Longev. 2019;2019:6521218. PMC6914882, Figure 10

Possible Homo sapiens genes, matched automatically to the figure's text: JAK2, BCL2, STAT3, CASP3, CASP9
